Ethylene biosynthesis via 2-oxoglutarate in Pseudomonas savastanoi pv. phaseolicola (Pseudomonas syringae pv. phaseolicola)

Class: Alkene biosynthesis

Member: 2-oxoglutarate-dependent ethylene/succinate-forming enzyme, gene efe, UniProt P32021, EC 1.13.12.19, 1.14.20.7
  2-oxoglutarate + O2 + 2 H(+) = ethene + 3 CO2 + H2O [RHEA:31523]
  L-arginine + 2-oxoglutarate + O2 = guanidine + L-glutamate 5-semialdehyde + succinate + CO2 [RHEA:31535]
  Cofactors: Fe(2+)
  Regulation: Activated by catalase. Inhibited by chelating reagents such as EDTA and Tiron (4,5-dihydroxy-1,3-benzene disulphonic acid), and by DTNB (5,5'-dithio-bis-2-nitrobenzoate) and hydrogen peroxide.
